Curated chemical-gene interactions, Comparative Toxicogenomics Database
Organism: Homo sapiens

Interactions in context:
- [CYP1A1 protein results in increased metabolism of Skatole] which results in increased chemical synthesis of the compound (PMID 20187624)
- [CYP2A13 protein results in increased metabolism of Skatole] which results in increased chemical synthesis of the compound (PMID 20187624)
- [CYP2F1 protein results in increased metabolism of Skatole] which results in increased chemical synthesis of the compound (PMID 20187624)
- [CYP4B1 protein results in increased metabolism of Skatole] which results in increased chemical synthesis of the compound (PMID 20187624)

Compound: 3-methyleneindolenine (MeSH C097745)
